Uncharacterized protein YhdU (yhdU, b3263, UniProt P64619)

Organism: Escherichia coli K-12 MG1655
General function: integral component of membrane

Gene Ontology
Function: integral component of membrane